Target: RTL8A
Organism: Homo sapiens
Identifier: Q9BWD3
Protein name: Retrotransposon Gag-like protein 8A

Regulation collected from pathway and interaction resources:
1. Binding partners, no direction known: PEG10 [HINT, HuRI, IntAct; PMID 33961781, 32296183]; UBQLN1 [HPRD, IntAct, SPIKE; PMID 16189514, 25416956]

Intercellular roles and location: intracellular